KYNU: innate immunity interactions
Curated in InnateDB. Organism: Homo sapiens.

- NME2 physically associates with KYNU promoter (physical association; KYNU DNA). chromatin immunoprecipitation assay, epithelial cell of lung, lung adenocarcinoma cell line, PMID 25249619